Losartan
Drosophila melanogaster, Comparative Toxicogenomics Database, MeSH D019808

Effects on cell and tissue processes:
- Losartan inhibits the reaction [Doxorubicin results in increased cellular response to DNA damage stimulus] (PMID 27394655)
